IMP biosynthesis via de novo pathway in Desulfosudis oleivorans (strain DSM 6200 / JCM 39069 / Hxd3) (Desulfococcus oleovorans)

Class: Purine metabolism

Sub-pathway: 5-amino-1-(5-phospho-D-ribosyl)imidazole-4-carboxamide from 5-amino-1-(5-phospho-D-ribosyl)imidazole-4-carboxylate
Step 1 of 2: Phosphoribosylaminoimidazole-succinocarboxamide synthase, gene purC (Dole_2369), UniProt A8ZVI6, EC 6.3.2.6
  5-amino-1-(5-phospho-D-ribosyl)imidazole-4-carboxylate + L-aspartate + ATP = (2S)-2-[5-amino-1-(5-phospho-beta-D-ribosyl)imidazole-4-carboxamido]succinate + ADP + phosphate + 2 H(+) [RHEA:22628]
  Evidence for the pathway: by sequence model
